Category: Wallerian Degeneration
Organism: Homo sapiens
Source: DisGeNet, disease

Members (4):
CCAR2, NMNAT1, SIRT1, UBE4B